A mathematical model (Escherichia coli K-12)

Compartments: cell (size 1.41e-15) GO:0005623

Species
- A: initial 3e-06; UniProt P07363 cheA
- Ap: initial 3.48e-08; UniProt P07363 cheA
- B: initial 1.93e-06; UniProt P07330 cheB
- Bp: initial 6.87e-08; UniProt P07330 cheB
- M: initial 6.24e-09; UniProt P06974 fliM
- MYp: initial 7.77e-10; UniProt P06974 fliM; UniProt P0AE67 cheY
- MYpYp: initial 2.99e-10; UniProt P0AE67 cheY; UniProt P06974 fliM
- MYpYpYp: initial 3.78e-10; UniProt P0AE67 cheY; UniProt P06974 fliM
- MYpYpYpYp: initial 2.31e-09; UniProt P06974 fliM; UniProt P0AE67 cheY
- T: initial 3.12e-06; UniProt P07017 tar
- TA: initial 4.44e-07; UniProt P07017 tar; UniProt P07363 cheA
- TW: initial 5.91e-07; UniProt P0A964 cheW; UniProt P07017 tar
- TWA: initial 8.47e-07; UniProt P07017 tar; UniProt P07363 cheA; UniProt P0A964 cheW
- Tasp: initial 0; CHEBI:35391; UniProt P07017 tar
- Tasp_A: initial 0; CHEBI:35391; UniProt P07017 tar; UniProt P07363 cheA
- Tasp_W: initial 0; CHEBI:35391; UniProt P07017 tar; UniProt P0A964 cheW
- Tasp_WA: initial 0; CHEBI:35391; UniProt P07017 tar; UniProt P07363 cheA; UniProt P0A964 cheW
- Tni: initial 0; CHEBI:49786; UniProt P07017 tar
- Tni_A: initial 0; CHEBI:49786; UniProt P07017 tar; UniProt P07363 cheA
- Tni_W: initial 0; CHEBI:49786; UniProt P07017 tar; UniProt P0A964 cheW
- Tni_WA: initial 0; CHEBI:49786; UniProt P07017 tar; UniProt P07363 cheA; UniProt P0A964 cheW
- W: initial 2.89e-06; UniProt P0A964 cheW
- WA: initial 6.78e-07; UniProt P07363 cheA; UniProt P0A964 cheW
- Y: initial 9.9e-06; UniProt P0AE67 cheY
- Yp: initial 7e-09; UniProt P0AE67 cheY
- Z: initial 2e-05; UniProt P0A9H9 cheZ
- asp: initial 0; fixed; CHEBI:35391
- ni: initial 0; fixed; CHEBI:49786
- ATP: symbol species_1; initial 0.1; fixed; CHEBI:15422

Reactions
1. M+Yp<->MYp (non-covalent binding): M + Yp <=> MYp
   rate = cell * function_4_motor_r1(M, MYp, Yp, cell, ka, kappa)
   GO:0006461
2. MYp+Yp<->MYpYp (non-covalent binding): MYp + Yp <=> MYpYp
   rate = cell * function_4_motor_r2(MYp, MYpYp, Yp, alpha, cell, ka, kappa)
   GO:0006461
3. MYpYp+Yp<->MYpYpYp (non-covalent binding): MYpYp + Yp <=> MYpYpYp
   rate = cell * function_4_motor_r3(MYpYp, MYpYpYp, Yp, alpha, cell, ka, kappa)
   GO:0006461
4. MYpYpYp+Yp<->MYpYpYpYp (non-covalent binding): MYpYpYp + Yp <=> MYpYpYpYp
   rate = cell * function_4_motor_r4(MYpYpYp, MYpYpYpYp, Yp, alpha, cell, ka, kappa)
   GO:0006461
5. A->Ap (phosphorylation): A => Ap
   rate = cell * Autophosphorylation(kcat, parameter_2, A)
   with kcat = 0.001
   EC 2.7.11.1, GO:0006468
6. Bp->B (dephosphorylation): Bp => B
   rate = cell * k1 * Bp
   with k1 = 1
   EC 3.1.3.16, GO:0006470
7. TWA+A->TWA+Ap (phosphorylation): A => Ap
   modifier: TWA (raises the rate)
   rate = cell * ModAutophosphorylation(TWA, A, kcat, parameter_2)
   with kcat = 75000
   EC 2.7.11.1, GO:0006468
8. Tni_WA+A->Tni_WA+Ap (phosphorylation): A => Ap
   modifier: Tni_WA (raises the rate)
   rate = cell * ModAutophosphorylation(Tni_WA, A, kcat, parameter_2)
   with kcat = 200000
   EC 2.7.11.1, GO:0006468
9. Tasp_WA+Yp->Tasp_WA+Y (dephosphorylation): Tasp_WA + Yp => Tasp_WA + Y
   rate = cell * k1 * Tasp_WA * Yp
   with k1 = 1e+08
   EC 3.1.3.16, GO:0006470
10. Ap+Y->A+Yp (phosphorylation): Ap + Y => A + Yp
   rate = cell * k1 * Ap * Y
   with k1 = 200000
   EC 2.7.11.1, GO:0006468
11. Y ->Yp (phosphorylation): Y => Yp
   rate = cell * Autophosphorylation(kcat, parameter_2, Y)
   with kcat = 0
   EC 2.7.11.1, GO:0006468
12. Yp->Y (dephosphorylation): Yp => Y
   rate = cell * k1 * Yp
   with k1 = 0.037
   EC 3.1.3.16, GO:0006470
13. Yp+Z->Y+Z (dephosphorylation): Yp + Z => Y + Z
   rate = cell * k1 * Yp * Z
   with k1 = 500000
   EC 3.1.3.16, GO:0006470
14. Ap+B->A+Bp: Ap + B => A + Bp
   rate = cell * k1 * Ap * B
   with k1 = 1e+06
   GO:0006470, GO:0006468, EC 3.1.3.16, EC 2.7.11.1
15. TA + asp <-> Tasp_A (non-covalent binding): TA + asp <=> Tasp_A
   rate = cell * (k1 * TA * asp - k2 * Tasp_A)
   with k1 = 1e+06, k2 = 1
   GO:0070335
16. TW+asp <-> Tasp_W (non-covalent binding): TW + asp <=> Tasp_W
   rate = cell * (k1 * TW * asp - k2 * Tasp_W)
   with k1 = 1e+06, k2 = 1
   GO:0070335
17. TWA+asp <-> Tasp_WA (non-covalent binding): TWA + asp <=> Tasp_WA
   rate = cell * (k1 * TWA * asp - k2 * Tasp_WA)
   with k1 = 1e+06, k2 = 1
   GO:0070335
18. T+asp<->Tasp (non-covalent binding): T + asp <=> Tasp
   rate = cell * (k1 * T * asp - k2 * Tasp)
   with k1 = 1e+06, k2 = 1
   GO:0070335
19. Tasp+A<->Tasp_A (non-covalent binding): Tasp + A <=> Tasp_A
   rate = cell * (k1 * Tasp * A - k2 * Tasp_A)
   with k1 = 10000, k2 = 1
   GO:0006461
20. Tasp_W+A<->Tasp_WA (non-covalent binding): Tasp_W + A <=> Tasp_WA
   rate = cell * (k1 * Tasp_W * A - k2 * Tasp_WA)
   with k1 = 400000, k2 = 1
   GO:0006461
21. Tasp_A+W<->Tasp_WA (non-covalent binding): Tasp_A + W <=> Tasp_WA
   rate = cell * (k1 * Tasp_A * W - k2 * Tasp_WA)
   with k1 = 400000, k2 = 1
   GO:0006461
22. Tasp+WA<->Tasp_WA (non-covalent binding): Tasp + WA <=> Tasp_WA
   rate = cell * (k1 * Tasp * WA - k2 * Tasp_WA)
   with k1 = 400000, k2 = 1
   GO:0006461
23. Tni+W<->Tni_W (non-covalent binding): Tni + W <=> Tni_W
   rate = cell * (k1 * Tni * W - k2 * Tni_W)
   with k1 = 0.1, k2 = 1
   GO:0006461
24. Tni+A<->Tni_A (non-covalent binding): Tni + A <=> Tni_A
   rate = cell * (k1 * Tni * A - k2 * Tni_A)
   with k1 = 0.01, k2 = 1
   GO:0006461
25. Tni_W+A<->Tni_WA (non-covalent binding): Tni_W + A <=> Tni_WA
   rate = cell * (k1 * Tni_W * A - k2 * Tni_WA)
   with k1 = 0.4, k2 = 1
   GO:0006461
26. Tni_A+W<->Tni_WA (non-covalent binding): Tni_A + W <=> Tni_WA
   rate = cell * (k1 * Tni_A * W - k2 * Tni_WA)
   with k1 = 0.4, k2 = 1
   GO:0006461
27. Tni+WA<->Tni_WA (non-covalent binding): Tni + WA <=> Tni_WA
   rate = cell * (k1 * Tni * WA - k2 * Tni_WA)
   with k1 = 0.4, k2 = 1
   GO:0006461
28. T+ni<->Tni (non-covalent binding): T + ni <=> Tni
   rate = cell * (k1 * T * ni - k2 * Tni)
   with k1 = 1000, k2 = 1
   GO:0016151
29. T+W<->TW (non-covalent binding): T + W <=> TW
   rate = cell * (k1 * T * W - k2 * TW)
   with k1 = 100000, k2 = 1
   GO:0006461
30. T+A<->TA (non-covalent binding): T + A <=> TA
   rate = cell * (k1 * T * A - k2 * TA)
   with k1 = 10000, k2 = 1
   GO:0006461
31. W+A<->WA (non-covalent binding): W + A <=> WA
   rate = cell * (k1 * W * A - k2 * WA)
   with k1 = 100000, k2 = 1
   GO:0006461
32. TW+A<->TWA (non-covalent binding): TW + A <=> TWA
   rate = cell * (k1 * TW * A - k2 * TWA)
   with k1 = 400000, k2 = 1
   GO:0006461
33. TA+W<->TWA (non-covalent binding): TA + W <=> TWA
   rate = cell * (k1 * TA * W - k2 * TWA)
   with k1 = 400000, k2 = 1
   GO:0006461
34. T+WA<->TWA (non-covalent binding): T + WA <=> TWA
   rate = cell * (k1 * T * WA - k2 * TWA)
   with k1 = 400000, k2 = 1
   GO:0006461
35. Tasp+W<->Tasp_W (non-covalent binding): Tasp + W <=> Tasp_W
   rate = cell * (k1 * Tasp * W - k2 * Tasp_W)
   with k1 = 100000, k2 = 1
   GO:0006461

Rules and equations
- parameter_2 = species_1 / (species_1 + parameter_3)
- Bias = (M + MYp) / (M + MYp + MYpYp + MYpYpYp + MYpYpYpYp)

Functions
- ModAutophosphorylation(M, S, kcat, correction) = M * S * kcat * correction
- Autophosphorylation(kcat, correction, E) = kcat * correction * E
- function_4_motor_r4(MYpYpYp, MYpYpYpYp, Yp, alpha, cell, ka, kappa) = ka * (MYpYpYp * Yp - 4 * alpha * alpha * alpha * kappa * MYpYpYpYp) / cell
- function_4_motor_r3(MYpYp, MYpYpYp, Yp, alpha, cell, ka, kappa) = ka * (MYpYp * Yp - 3 * alpha * alpha * kappa / 2 * MYpYpYp) / cell
- function_4_motor_r2(MYp, MYpYp, Yp, alpha, cell, ka, kappa) = ka * (MYp * Yp - 2 * alpha * kappa / 3 * MYpYp) / cell
- function_4_motor_r1(M, MYp, Yp, cell, ka, kappa) = ka * (M * Yp - kappa / 4 * MYp) / cell

Parameters
alpha = 0.14; ka = 0.1; kappa = 2.25e-07; parameter_1 (asp_pulse) = 1e-07; parameter_3 (KmATP) = 0.0003

Events
- Remove ASP: when time >= 10, set asp = 0
- Add ASP: when time >= 5, set asp = parameter_1

This is bray2 (SBML model, repository ICB-DCM/solverstudy).

Organism: Escherichia coli K-12